Pathway figure: Azides in the Synthesis of Various Heterocycles
Paper: Azides in the Synthesis of Various Heterocycles. AbdElAziz A. Nayl, et al. Molecules. 2022 Jun;27(12):3716. PMC9228195, SF110

Caption: Proposed mechanism for the formation of quinazoline 275a via the radical pathway.
